hydroxynefazodone
Azumapecten farreri, Comparative Toxicogenomics Database, MeSH C092333

Effects on cell and tissue processes:
- [sodium arsenate affects heterocycle metabolic process] which results in decreased abundance of hydroxynefazodone, in Gills (PMID 36459772)
- [sodium arsenite affects heterocycle metabolic process] which results in decreased abundance of hydroxynefazodone, in Gills (PMID 36459772)
